# Docusate sodium (USP)
KEGG drug D00305
Also called: Sodium dioctyl sulfosuccinate (INN); Dioctyl sodium sulfosuccinate (JAN); Colace (TN)

Properties:
Formula: C20H37O7S. Na
Exact mass: 444.2158
Mol weight: 444.56

Efficacy:
Softener, Surfactant

Classification:
Anatomical Therapeutic Chemical (ATC) classification > A ALIMENTARY TRACT AND METABOLISM > A06 DRUGS FOR CONSTIPATION > A06A DRUGS FOR CONSTIPATION > A06AA Softeners, emollients > A06AA02 Docusate sodium
Therapeutic category of drugs in Japan > 1  Agents affecting nervous system and sensory organs > 13  Agents affecting sensory organs > 132  Otic and nasal agents > 1329  Others
Classification of Japanese OTC drugs > Agents for digestive organs > 17 Cathartics
Risk category of Japanese OTC drugs > Second-class OTC drugs > Inorganic and organic chemicals > Dioctyl sodium sulfosuccinate

Comment:
Therapeutic category: 1329
ATC code: A06AA02
Chemical structure group: DG01771
Product (DG01771): D00305<JP>
Product (mixture): D04406<JP>

Cross-references:
CAS: 577-11-7
PubChem: 7847371
LigandBox: D00305
NIKKAJI: J6.564A
